ATO3 (SGD:S000002792)
GO-CAM causal activity model. Organism: Saccharomyces cerevisiae S288C.

Annotated activities:
- ATO3 has ammonium channel activity [PMID 12429834]
- ATO3 acts in ammonium transmembrane transport [PMID 12429834]
- ATO3 acts in transmembrane transport [PMID 12429834]
- ATO3 acts in nitrogen utilization [PMID 12429834]
Other statements:
- ATO3 (located in cell periphery) [PMID 26928762]
- ATO3 (located in mitochondrion) [PMID 16823961]
- ATO3 (located in plasma membrane) [PMID 12966084]